Subunit: ADRM1
Organism: Homo sapiens

Complexes listed under this subunit:
ADRM1, UBQLN2 [PDB; PDB:2nbv]